Data on one enzyme class from the literature (BRENDA)
Natural substrates and products in Aspergillus fumigatus: fumitremorgin C + 2 [reduced NADPH-hemoprotein reductase] + 2 O2 -> 12alpha,13alpha-dihydroxyfumitremorgin C + 2 [oxidized NADPH-hemoprotein reductase] + 2 H2O (the enzyme is involved in the biosynthetic pathway of the indole alkaloid verruculogen) [Kato 2009]
Substrates and products in Aspergillus fumigatus: fumitremorgin C + 2 [reduced NADPH-hemoprotein reductase] + 2 O2 -> 12alpha,13alpha-dihydroxyfumitremorgin C + 2 [oxidized NADPH-hemoprotein reductase] + 2 H2O [Kato 2009]
Cofactors in Aspergillus fumigatus: heme (heme-thiolate protein (P-450)) [Kato 2009]
Function in Aspergillus fumigatus: malfunction (the disruption of ftmG results in the loss of production of 12alpha,13alpha-dihydroxyfumitremorgin C and fumitremorgin B) [Kato 2009]; physiological function (the enzyme is involved in the biosynthetic pathway of the indole alkaloid verruculogen) [Kato 2009]
Cloning in Aspergillus fumigatus: expressed in Saccharomyces cerevisiae [Kato 2009]
Natural substrates and products in Aspergillus fumigatus BM939: fumitremorgin C + 2 [reduced NADPH-hemoprotein reductase] + 2 O2 -> 12alpha,13alpha-dihydroxyfumitremorgin C + 2 [oxidized NADPH-hemoprotein reductase] + 2 H2O (the enzyme is involved in the biosynthetic pathway of the indole alkaloid verruculogen) [Kato 2009]
Substrates and products in Aspergillus fumigatus BM939: fumitremorgin C + 2 [reduced NADPH-hemoprotein reductase] + 2 O2 -> 12alpha,13alpha-dihydroxyfumitremorgin C + 2 [oxidized NADPH-hemoprotein reductase] + 2 H2O [Kato 2009]

Enzyme: EC 1.14.14.119: fumitremorgin C monooxygenase.
Synonyms: EC 1.14.13.177, ftmG
BRENDA pathways: fumitremorgin biosynthesis
MetaCyc pathways: fumitremorgin A biosynthesis
Protein in Aspergillus fumigatus: ftmG (B9WZX6) [Kato 2009]
Names used in Aspergillus fumigatus: ftmG [Kato 2009]
Protein in Aspergillus fumigatus BM939: ftmG (B9WZX6) [Kato 2009]

References:
[Kato 2009] Kato, N.; Suzuki, H.; Takagi, H.; Asami, Y.; Kakeya, H.; Uramoto, M.; Usui, T.; Takahashi, S.; Sugimoto, Y.; Osada, H. Identification of cytochrome P450s required for fumitremorgin biosynthesis in Aspergillus fumigatus (2009), ChemBioChem, 10, 920-928.